Organism: Homo sapiens

Receptors in cell-cell communication lists:
- PTPRS (Receptor-type tyrosine-protein phosphatase S): listed by CellChatDB v2, CellPhoneDB v5, NicheNet v2, OmniPath ligrecextra; SLITRK signalling; secreted signaling; Signaling by SLIT and NTRK-like protein; ligand-receptor; PMID 30648269, 30822649, 29100073, 34966732
- OLR1 (Oxidized low-density lipoprotein receptor 1): listed by CellPhoneDB v5, ICELLNET v2; Signaling by SLIT and NTRK-like protein; ligand-receptor; PMID 35922511
- PTPRD (Receptor-type tyrosine-protein phosphatase delta): listed by NicheNet v2

Ligand: SLITRK4
Protein name: SLIT and NTRK-like protein 4